Shikimate biosynthesis

Organism: Toxoplasma gondii ME49
Source: Library of Apicomplexan Metabolic Pathways (LAMP)

Enzymes:
- 3-deoxy-7-phosphoheptulonate synthase; EC Number: 2.5.1.54; Gene id: TGME49_221260
- Bifunctional aminodeoxy-chorismate synthase/Anthranilate synthase; EC Number: 2.6.1.85; 4.1.3.27; Gene id: TGME49_202920
- Aminodeoxy-chorismate lyase; EC Number: 4.1.3.38; Gene id: Missing in annotation
- Pentafunctional 3-dehydroquinate synthase/3-dehydroquinate dehydratase/shikimate dehydrogenase/shikimate kinase/5-Enolpyruvylshikimate-3-phosphate synthase; EC Number: 4.2.3.4; 4.2.1.10; 1.1.1.25; 2.7.1.71; 2.5.1.19; Gene id: TGME49_307040; Protein localisation: Plasma membrane; Localisation data source: Previous publication
- Chorismate synthase; EC Number: 4.2.3.5; Gene id: TGME49_201380; Protein localisation: Cytoplasm-nuclear; Localisation data source: Previous publication

Shikimic acid or shikimate is an important metabolite in plants and micro organisms and absent in animals. Shikimate is important for many biosynthetic processes including that of folate, aromatic amino acids and ubiquinone. This is because chorismate, the precursor for these pathways is synthesised from shikimate. Chorismate is de novo synthesised from erythrose-4-phosphate, a product of pentose phosphate cycle and phosphoenolpyruvate, a product of glycolysis via the intermediate shikimate in seven reactions. The steps 2-6 of shikimate biosynthesis pathway (4.2.3.4, 4.2.1.10, 1.1.1.25, 2.7.1.71 & 2.5.1.19 respectively) is carried out by a penta-functional protein called AROM peptide in yeast [1] and all these activities are annotated to a single protein (TGME49_107040) in Toxoplasma gondii. The InterProScan shows the presence of functional domains for all these activities in this protein. The Plasmodium falciparum gene models show that the first three enzymes of AROM peptide (steps 2-4) are missing, whereas the bifunctional protein PFB0280w possesses last two activities. It has been suggested back in 2002 by Gardner et al that the there has been a predicted protein with low sequence similarity to AROM peptide observed [2]. Although these enzymes are missing in the genome, Shikimate biosynthesis pathway is reconstructed in MPMP on the basis of experimental evidence available.
The first of these evidences came from P. falciparum auxotrophic strains which depends on exogenous supply of 4-aminobenzoate (PABA) in contrast to wild type strains [3]. The treatment with shikimate analogues, (6R)-6-Fluoro-shikimate and (6S)-6-fluoro-shikimate has resulted in inhibition of P. falciparum growth and reversal of it with PABA suggested the specific targeting of shikimate pathway [4].The presence of shikimate pathway was also demonstrated in T. gondii and P. falciparum by treating the parasites with the herbicide glyphosate, an inhibitor of 5-enolpyruvylshikimate-3-phosphate synthase enzyme. This has resulted in the inhibition of growth of in vitro T. gondii tachyzoites and erythrocyte stages of P. falciparum. This effect was reversible with addition of PABA or folate in medium suggesting the role of shikimate pathway in providing precursors for folate biosynthesis. The glyphosphate inhibition of growth was also observed in Cryptosporidium parvum and the effect was not recovered with folate or PABA suggesting that this pathway does more than simply providing folate precursors in C. parvum [5]. In addition, the enzymes chorimsate dehydrogenase, 3-dehydroquinate dehydratase and shikimate kinase was also detected in T. gondii extracts and the enzyme chorimsate synthase was cloned from both P. falciparum and T. gondii. Sulfonamide, a component of anti-malarial drug Fansidar competes with PABA for dihydropteroate synthase and the dihydropteroate anologue synthesised from sulfonamide is toxic and inhibits dihydrofolate synthase enzyme. The comparison of sulfonamide-resistant and sensitive strains of P. falciparum demonstrated that the resistant strain does not require PABA from medium, whereas sensitive strains uptake PABA. This also confirms the presence of shikimate de novo biosynthesis pathway and its role in providing PABA for folate biosynthesis. In addition, four enzymes of shikimate pathway namely 3-deoxy-7-phosphoheptulonate synthase, shikimate dehydrogenase, shikimate kinase and aminodeoxy-chorismate lyase (PABA synthetase) were detected in both sensitive and resistant strains of P. falciparum. Of these, the first three enzymes were found in similar amounts, whereas only PABA synthetase was detected 2.5 fold higher in resistant strains confirming that it can compensate by upregulating synthesis of PABA from chorismate [6]. These results suggest that complete shikimate pathway is present and it can be an effective drug target for Malaria, Toxoplasmosis and Cryptosporidiosis. Although these results confirm the importance of this pathway in providing PABA for folate biosynthesis, the role of shikimate pathway in ubiquinone biosynthesis is not clear.

Sources and fates of metabolites:
- substrate D-Erythrose-4-P, from Pentose phosphate cycle
- product Chorismate, used in Ubiquinone metabolism
- substrate Phosphoenolpyruvate, from Glycolysis
- product 4-Aminobenzoate, used in Folate biosynthesis
- substrate Anthranilate, from ?
